Kinetic measurements of one enzymatic reaction
Methanothermobacter marburgensis: phosphoglycerol geranylgeranyltransferase (EC 2.5.1.41), MTBMA_c09410 (P0C882). Source: Geranylgeranylglyceryl phosphate synthase. Characterization of the recombinant enzyme from Methanobacterium thermoautotrophicum (PMID 11732904).
  forward direction; recombinant; pH 8, 55 °C; concentration(Geranylgeranyl diphosphate) 2e-05 M, Km(sn-Glyceryl phosphate) 1.35e-05 ± 1e-06 M, Vmax 6.667e-05 ± 1.667e-05 mol s^-1 g^-1, concentration(sn-Glyceryl phosphate) 8e-06 to 0.00025 M, concentration(unknown compound) 6.8e-09 to 1.36e-08 M, kcat 0.34 ± 0.03 s^-1
  forward direction; recombinant; pH 8, 55 °C; Km(Geranylgeranyl diphosphate) 5.06e-07 ± 4.7e-08 M, concentration(unknown compound) 1.7e-09 to 6.3e-09 M, concentration(sn-Glyceryl phosphate) 0.0001 M, concentration(Geranylgeranyl diphosphate) 5e-07 to 1e-05 M, kcat 0.34 ± 0.03 s^-1, Vmax 6.667e-05 ± 1.667e-05 mol s^-1 g^-1
Methanothermobacter thermautotrophicus: phosphoglycerol geranylgeranyltransferase (EC 2.5.1.41), MTBMA_c09410 (P0C882). Source: (S)-geranylgeranylglyceryl phosphate synthase. Purification and characterization of the first pathway-specific enzyme in archaebacterial membrane lipid biosynthesis (PMID 8408023).
  forward direction; pH 7, 60 °C; Km(Geranylgeranyl diphosphate) 4.1e-06 ± 1.1e-06 M, concentration(Geranylgeranyl diphosphate) 2e-05 M, Vmax 6.833e-05 ± 8.333e-06 mol s^-1 g^-1, Km(sn-Glyceryl phosphate) 4.1e-05 ± 5e-06 M, concentration(sn-Glyceryl phosphate) 0.0001 M
Thermoplasma acidophilum: phosphoglycerol geranylgeranyltransferase (EC 2.5.1.41).
  forward direction; recombinant; pH 7, 55 °C; kcat 6.1 ± 1.1 s^-1, Vmax 0.000225 ± 3.667e-05 mol s^-1 g^-1, concentration(Geranylgeranyl diphosphate) 4.6e-07 M, Km(sn-Glyceryl phosphate) 2.12e-05 ± 1.2e-06 M, concentration(sn-Glyceryl phosphate) 5e-05 to 0.002 M
  forward direction; recombinant; pH 7, 55 °C; concentration(Geranylgeranyl diphosphate) 1.44e-08 to 4.6e-07 M, Vmax 0.000225 ± 3.667e-05 mol s^-1 g^-1, concentration(sn-Glyceryl phosphate) 0.002 M, kcat 6.1 ± 1.1 s^-1, Km(Geranylgeranyl diphosphate) 7.5e-05 ± 6e-06 M
Also curated for: Thermoplasma acidophilum EC 2.5.1.41 phosphoglycerol geranylgeranyltransferase (PMID 12801917).

Reaction: sn-Glyceryl phosphate + Geranylgeranyl diphosphate <-> Diphosphate + sn-3-O-(Geranylgeranyl)glycerol 1-phosphate (SABIO-RK)
MetaNetX Reaction: MNXR152582